Reaction: H2O + Butanoyl phosphate <-> Phosphate + Butanoate (SABIO-RK)
MetaNetX Reaction: MNXR131379

Bos taurus: acylphosphatase (EC 3.6.1.7), ACYP1 (P41500). Source: Common-type acylphosphatase: steady-state kinetics and leaving-group dependence (PMID 9355750).
  - H2O + Butanoyl phosphate => Phosphate + Butanoate; tissue testis; rate law Michaelis-Menten; Km(Butanoyl phosphate) 0.00015 ± 2e-05 M, kcat 77 ± 2 s^-1, kcat/Km(Butanoyl phosphate) 5.13e+05 M^-1 s^-1